A drug group

Class
Gastrointestinal agent
DG01980  Calcium

Name of this drug group: Gluceptate
KEGG drug group DG02889

Members
D00934  Calcium gluceptate (USP); Calcium glucoheptonate (INN)
D04330  Gluceptate sodium (USAN)
